Pathway figure: A Gut Bacterial Metabolic Pathway that Drives Alpha-Synuclein Aggregation
Paper: Discovery of a Gut Bacterial Metabolic Pathway that Drives α-Synuclein Aggregation. Lizett Ortiz de Ora, et al. ACS Chem Biol. 2024 Apr 19;19(4):1011-1021. PMC11040608, F1

Caption: Upon oxidation of Fe2+ to Fe3+ in brain dopaminergic neurons, dopamine can be oxidized to ortho-quinones that cause α-syn to misfold and aggregate (figure created with BioRender.com, agreement number AA246MEBQ8.).
